Organism: Mus musculus
Source: miRTarBase
Content: experimentally tested microRNA to target interactions; genes are those of the organism named

Weak evidence from HITS-CLIP聽, PMID 24038734 (1):
- Piwil2 (piwi-like RNA-mediated gene silencing 2)

microRNA: hsa-miR-33b-3p
